MNXR173634: R09051

Reaction: 3,6-dihydronicotinate (MNXM740435) = 3,6-Dihydropyridine (MNXM9969)
Not balanced or not checked.
Compounds:
- 3,6-dihydronicotinate (MNXM740435; metacycM:CPD-14074), C6H6NO2, charge -1, SMILES O=C([O-])C1=CCC=NC1
- 3,6-Dihydropyridine (MNXM9969; chebi:80807), C5H7N, charge 0, SMILES C1=CCN=CC1

The same reaction in each source database:
- ModelSEED rxn15921 (R09051): 3,6-Dihydronicotinic acid = 3,6-Dihydropyridine
